MNXR191890: reaction in the MetaNetX namespace

Reaction: L-dehydroascorbate (MNXM1108063) + (R)-octopamine (MNXM3679) + H2O (WATER) = tyramine (MNXM603) + L-ascorbate (MNXM727871) + O2 (MNXM735438)
Mass and charge balanced.
Compounds:
- L-dehydroascorbate (MNXM1108063; chebi:58539), C6H5O6, charge -1, SMILES O=C1O[C-]([C@@H](O)CO)C(=O)C1=O
- (R)-octopamine (MNXM3679; chebi:141486), C8H12NO2, charge 1, SMILES [NH3+]C[C@H](O)C1=CC=C(O)C=C1
- H2O (WATER; mnx:WATER), H2O, charge 0, SMILES [H]O[H]
- tyramine (MNXM603; chebi:327995), C8H12NO, charge 1, SMILES [NH3+]CCC1=CC=C(O)C=C1
- L-ascorbate (MNXM727871; chebi:38290), C6H7O6, charge -1, SMILES O=C1O[C@H]([C@@H](O)CO)C([O-])=C1O
- O2 (MNXM735438; chebi:15379), O2, charge 0, SMILES O=O
EC numbers: 1.14.17

The same reaction in each source database:
- MetaCyc RXN-14645: tyramine + L-ascorbate + dioxygen => octopamine + dehydroascorbate + H2O
- Rhea 57132: tyramine + L-ascorbate + O2 = (R)-octopamine + L-dehydroascorbate + H2O
